LISTER_MET1_DN
Arabidopsis thaliana, PlantGSEA

Met1 downregulated (TableS9 PubmedID:18423832)

Deciphering the NA layers of epigenetic regulation that control transcription is critical to understanding how plants develop and respond to their environment. Using sequencing-by-synthesis technology we directly sequenced the cytosine methylome (methylC-seq), transcriptome (mRNA-seq), and small RNA transcriptome (smRNA-seq) to generate highly integrated epigenome maps for wild-type Arabidopsis thaliana and mutants defective in DNA methyltransferase or demethylase activity. at single-base resolution we discovered extensive, previously undetected DNA methylation, identified the context and level of methylation at each site, and observed local sequence effects upon methylation state. Deep sequencing of smRNAs revealed a direct relationship between the location of smRNAs and DNA methylation, perturbation of smRNA biogenesis upon loss of CpG DNA methylation, and a tendency for smRNAs to direct strand-specific DNA methylation in regions of RNA-DNA homology. Finally, strand-specific mRNA-seq revealed altered transcript abundance of hundreds of genes, transposons, and unannotated intergenic transcripts upon modification of the DNA methylation state

Authors: Liming Lai and Xijin Ge
Collection: Literature

Genes (356):
AGP41, AT1G44542, cdc2cAt, CDEF1, 4CL8, MIR166a, AT3G28810, AT2G02720, VSP2, AT3G26934, AT1G78995, AT3G15450, AT3G30841, AT3G05610, AT2G38030, SDP1-LIKE, AT5G58900, AT2G15880, AT5G19190, CWINV2, GLOX1, AT1G76590, LCR11, AT3G43120, AT1G80440,
AT3G58480, AKN2, AT2G42170, PYL7, AT1G17270, VGD1, GolS1, AT4G29780, AT5G12270, AT3G54800, AT2G29340, AT1G58120, AT2G35765, IAGLU, AT2G34620, BRU6, AT1G78460, BGAL4, AT5G49180, AT5G40720, VSP1, AT4G25780, PGA4, BXL1, MIR159a,
AT4G15630, CPK27, COL5, AT5G50830, AT1G26800, AT2G28085, DIN9, PP2-B15, AT5G12000, AT5G54095, AT1G01310, BGAL11, SEP4, AT2G24370, AT1G52000, AT1G23390, AT5G07430, AT4G02650, AT1G18990, MC3, PCR11, AT4G17370, AT5G50030, AMP1, TIP2;2,
AT1G66210, GDPD3, HAT1, NIA1, AT4G39670, AT4G28088, AT3G13610, ARGAH2, ASN1, AT4G02250, CHX23, GDPD2, VGDH1, PTEN1, EXL7, AT5G48140, AT3G17060, AT2G42900, THI2.1, AT4G00350, AT2G24550, AT3G13227, CYP82G1, AT3G57760, AT3G04360,
VHA-E3, TPS8, AT2G16730, MIR156d, AT1G22190, AT3G22750, AT4G02140, AT3G26110, AT3G18870, AT1G50290, SEN1, RUP1, AT5G66490, RD28, ARPN, NIR1, PIP2B, PGL5, AT1G10770, BT2, AT3G23880, AT4G10290, FUM2, AT3G20300, PRK4,
AT2G43610, LAC11, AT1G04470, OXS3, AT1G01980, AT1G78910, AT3G55290, COBL10, AT5G02550, AT5G16500, DJ1F, CLE42, AT2G42005, AT3G62820, AT59, HVA22J, AT1G05780, AT5G23820, AT1G04540, sks12, AT3G07820, AT5G08350, sks11, AT4G10010, AT4G12690,
CAL, AT3G28950, AT1G07330, HSPRO2, ERD5, AT1G11770, APPB1, FPF1, ATCG01030, NIA2, PYE, AT4G18596, NAC073, AT1G02610, AL4, AT2G29310, AT1G03050, AT1G30820, MEE47, AT1G23350, AT2G31425, AT5G42280, AT3G22910, AGP24, AT5G27980,
AT5G27870, AT1G34060, ILL6, GAE2, DAF1, AT2G15960, AT3G49540, SLD2, AT3G47800, GLYI7, AT2G27180, AT3G56600, LTP, AT5G60680, AT2G12400, CHX6A, ATCG00460, FAF1, AT5G22920, BBX27, AAP2, LACS7, AT1G06620, AT1G62480, AT3G24715,
AT2G17880, AT3G11680, ACHT5, HA8, AT5G28237, AT3G20340, CKX3, RD26, NIT2, AT1G76370, AT2G38480, AT3G06830, LSU4, SGP2, AT1G15350, AT5G19580, DML1, CYP81D11, TIP2, AT5G49130, BCAT-2, AT3G20220, AT4G09760, PERK4, BCP1,
EXL6, TAA1, PMEI1, AT1G61740, ZAT6, AT1G71140, PYL6, AT5G65660, SEP2, DES-1-LIKE, AT4G39110, CID5, GH9B11, AT5G21940, AT5G12960, AT1G34095, AT5G27920, AT5G18910, GSTU24, AT2G33420, HSD3, AT5G40450, AT3G62710, AT1G64500, AT1G24620,
AT5G44440, AT3G55700, AT1G76965, BGAL1, AT3G07830, MIOX4, GLYI4, AT2G42835, UGT76E1, AT2G03330, CPK24, OPT1, AT2G29790, AT5G42490, AT4G28000, AT4G27580, AT5G27490, AT5G07420, AT4G15680, AT3G02810, AT4G02055, AT2G23900, AT5G35110, CSLA03, ZW9,
AT1G21010, VGDH2, AT2G18180, AT5G15110, AT3G12710, AT1G35490, AT2G41130, AT5G47000, SFP1, AT3G59940, AT4G32510, AT4G04925, AT1G67865, SFH3, BZIP9, AT2G26490, AT4G17260, LHT7, PGIP2, sks13, PI4K GAMMA 1, ACA3, STP12, HB21, AT2G47050,
CYCB1;5, AT1G54070, SFH12, AT3G01313, AT1G21500, AT2G26850, SCAMP4, CYP83A1, AT3G19310, BT5, PLIM2a, GATA5, AT4G15980, AT3G23570, AT3G01230, FDM2, ERF2, GATL4, GH9A4, AT2G47880, SVL3, AT3G27030, AT3G61160, AT1G68110, ChlAKR,
AT3G06435, TPX2, EXO70H3, PLIM2c, AT1G15670, C2, CPK17, AT1G51250, LOG5, AT3G20530, AT5G39880, AT1G57540, AT1G49500, AT2G38500, AT2G21480, AT2G26450, AT5G45880, TPS03, AT4G10060, GRP3S, IMD1, AT5G51260, AT3G22510, AT3G04700, ADF9,
AT1G60740, AT5G26700, ANX2, PGIP1, AT2G45290, AT4G11211
